# ent-13-epi-manoyl oxide synthase
KEGG ortholog K22947
Symbol: KSL2
EC: 4.2.3.186

## Reactions catalysed
- ent-8alpha-Hydroxylabd-13-en-15-yl diphosphate <=> ent-13-epi-Manoyl oxide + Diphosphate (R11851)

## Pathways
- Diterpenoid biosynthesis (map00904)
- Biosynthesis of secondary metabolites (map01110)

## Functional classification
- Enzymes > 4. Lyases > 4.2  Carbon-oxygen lyases > 4.2.3  Acting on phosphates > 4.2.3.186  ent-13-epi-manoyl oxide synthase

## References
- Cui G et al. Functional Divergence of Diterpene Syntheses in the Medicinal Plant Salvia miltiorrhiza. Plant Physiol 169:1607-18 (2015) PMID:26077765
